Complex: WRN-TRF2 complex
Species: Homo sapiens
Database: CORUM
Description: TRF2 interaction with WRN results in a stimulation of WRN-helicase activity.
Functions: helicase activity; nucleus; regulation of telomere maintenance; cellular senescence
Cell line: HeLa cells
Purification: anti bait coimmunoprecipitation; pull down
Reference: PMID 12181313

Subunits (2):
- WRN (WRN RecQ like helicase): Bifunctional 3'-5' exonuclease/ATP-dependent helicase WRN
- TERF2 (telomeric repeat binding factor 2): Telomeric repeat-binding factor 2
